Organism: Acaryochloris marina (strain MBIC 11017)

Member: Cobyric acid synthase, gene cobQ (AM1_4245), UniProt B0CCR3
  Function: Catalyzes amidations at positions B, D, E, and G on adenosylcobyrinic A,C-diamide. NH(2) groups are provided by glutamine, and one molecule of ATP is hydrogenolyzed for each amidation.
  Evidence for the pathway: by sequence model

Pathway: adenosylcobalamin biosynthesis (cofactor biosynthesis) in Acaryochloris marina (strain MBIC 11017).
